Organism: Bifidobacterium gallicum DSM 20093
Source: RegPrecise 3
Regulator type: Transcription factor
Size: 2 genes in 1 operons
Method: comparative genomics reconstruction; positions are relative to the first gene's start codon

Regulated operons:
Operon cscB-cscA
  Sites: AACGTCAATCGTTTGACGCA at -167 (score 6.1); TGCGTCAATCGTTTGACGTC at -121 (score 6.6); GACGTCAAACGTTTGACGCG at -107 (score 6.2)
  cscB (BIFGAL_00341): Sucrose permease, major facilitator superfamily
  cscA (BIFGAL_00342): Sucrase (EC 3.2.1.26)

Regulon: CscR regulon
Biological process: Sucrose utilization
Effector: Sucrose
Regulator family: LacI
Regulator locus tag: BIFGAL_00339
Regulog: CscR - Bifidobacteria
